Histidine metabolism /// in Acinetobacter baumannii ATCC 19606 = CIP 70.34 = JCM 6841
Subsystem of Curated model of A. baumannii ATCC 19606 (BioModels MODEL2406250008), a genome-scale metabolic model of Acinetobacter baumannii ATCC 19606 = CIP 70.34 = JCM 6841. It holds 1 reaction and 5 genes.

reaction | equation | compartment | EC | gene rule | PMID
R01159: S-adenosyl-L-methionine:L-histidine N-methyltransferase | L-Histidine + S-Adenosyl-L-methionine → N(pi)-Methyl-L-histidine + S-Adenosyl-L-homocysteine | cytoplasm | 2.1.1.- | PROKKA_00281 or PROKKA_03576 or PROKKA_01712 or PROKKA_03458 or PROKKA_00186 | -

Genes: PROKKA_00281, PROKKA_03576, PROKKA_01712, PROKKA_03458, PROKKA_00186